Neu1 (MGI:MGI:97305)
GO-CAM causal activity model. Organism: Mus musculus.

Annotated activities:
- Neu1 has exo-alpha-sialidase activity [direct assay: PMID 9425240]
- Neu1 has protein binding; input Ctsa [physical interaction: PMID 9425240]
Other statements:
- Neu1 (located in lysosome) [direct assay: PMID 9425240]